Sucrose/Exchange in an organism that the file does not name
Subsystem of OptFlux repository model iBif452, a genome-scale metabolic model of an organism that the file does not name. It holds 1 reaction.

reaction | equation | compartment | EC | gene rule | PMID
sucrose transport transport via diffusion (extracellular to periplasm) | Sucrose_C12H22O11 [boundary] ⇌ Sucrose_C12H22O11 [extraorganism] | several | - | - | -